(3R)-3-hydroxy-4-oxobutanoate (cpd33360) in ModelSEED biochemistry

formula C4H5O4, charge -1, mass 117.081; SMILES O=C[C@H](O)CC(=O)[O-]; InChIKey QWHDXIUUXWGQME-GSVOUGTGSA-M

Synonyms: L-malic semialdehyde; L-malic semialdehyde(1-)

MetaCyc CPD-16618; ChEBI 138809

Formed in:
- O2 + H+ + Carnitine + NADH-P-OR-NOP <=> H2O + (CH3)3N + NAD-P-OR-NOP + (3R)-3-hydroxy-4-oxobutanoate (rxn43376)
- NADPH + O2 + H+ + Carnitine => H2O + NADP + (CH3)3N + (3R)-3-hydroxy-4-oxobutanoate (rxn53880)
- NADH + O2 + H+ + Carnitine => H2O + NAD + (CH3)3N + (3R)-3-hydroxy-4-oxobutanoate (rxn53886)
Consumed in:
- H2O + NADP + (3R)-3-hydroxy-4-oxobutanoate => NADPH + 2 H+ + L-Malate (rxn44547, EC 1.2.1.4)